FnrN regulon
Rhodospirillum rubrum ATCC 11170, RegPrecise 3

Biological process: Oxidative stress response; Nitrogen fixation
Effector: Oxygen
Regulator family: CRP
Regulator locus tag: Rru_A3322
Regulog: FnrN - Rhodospirillales
Regulator type: Transcription factor
Regulation mode: activator (repressor)
Size: 3 genes in 2 operons
Method: comparative genomics reconstruction; positions are relative to the first gene's start codon

Regulated operons:
Operon fnrN
  Site: GGTTTGACCTGGATCAAAAT at -119 (score 4.6)
  fnrN (Rru_A3322): Nitrogen fixation and oxygen response transcriptional regulator FnrN, Crp family
Operon ccoN-ccoO
  Site: GATTTGATCTAAATCAATGG at -324 (score 5.7)
  ccoN (Rru_A3332): Cytochrome c oxidase subunit CcoN (EC 1.9.3.1)
  ccoO (Rru_A3331): Cytochrome c oxidase subunit CcoO (EC 1.9.3.1)
